(3S)-hydroxytetradecanedioyl-CoA (cpd40792) in ModelSEED biochemistry

formula C35H55N7O20P3S, charge -5; SMILES CC(C)(COP(=O)([O-])OP(=O)([O-])OC[C@H]1O[C@@H](n2cnc3c(N)ncnc32)[C@H](O)[C@@H]1OP(=O)([O-])[O-])[C@@H](O)C(=O)NCCC(=O)NCCSC(=O)C[C@@H](O)CCCCCCCCCCC(=O)[O-]; InChIKey FFGRDSVMHUQCLS-FPTUOSRSSA-I

Synonyms: (3S)-OH-C14:0-DCA-CoA(5-); (3S)-hydroxytetradecanedioyl-coenzyme A(5-); 3'-phosphonatoadenosine 5'-{3-[(3R)-4-({3-[(2-{[(3S)-13-carboxylato-3-hydroxytridecananoyl]sulfanyl}ethyl)amino]-3-oxopropyl}amino)-3-hydroxy-2,2-dimethyl-4-oxobutyl] diphosphate}

ChEBI 77038

Formed in:
- H2O + (2E)-tetradecenedioyl-CoA <=> (3S)-hydroxytetradecanedioyl-CoA (rxn51123)
Consumed in:
- NAD + (3S)-hydroxytetradecanedioyl-CoA <=> NADH + H+ + 3-oxotetradecanedioyl-CoA (rxn51124)